Organism: Lactiplantibacillus plantarum (strain ATCC BAA-793 / NCIMB 8826 / WCFS1) (Lactobacillus plantarum)

Sub-pathway: UDP from UMP (UMPK route)
Step 1 of 1: Uridylate kinase, gene pyrH (lp_2053), UniProt Q88VJ6, EC 2.7.4.22
  UMP + ATP = UDP + ADP [RHEA:24400]
  Regulation: Allosterically activated by GTP. Inhibited by UTP.
  Location: Cytoplasm
  Function: Catalyzes the reversible phosphorylation of UMP to UDP.
  Evidence for the pathway: by sequence model

Sub-pathway: CTP from UDP
Step 2 of 2: CTP synthase, gene pyrG (lp_0481), UniProt Q88Z76, EC 6.3.4.2
  UTP + L-glutamine + ATP + H2O = CTP + L-glutamate + ADP + phosphate + 2 H(+) [RHEA:26426]
  L-glutamine + H2O = L-glutamate + NH4(+) [RHEA:15889]
  UTP + NH4(+) + ATP = CTP + ADP + phosphate + 2 H(+) [RHEA:16597]
  Regulation: Allosterically activated by GTP, when glutamine is the substrate; GTP has no effect on the reaction when ammonia is the substrate. The allosteric effector GTP functions by stabilizing the protein conformation that binds the tetrahedral intermediate(s) formed during glutamine hydrolysis. Inhibited by the product CTP, via allosteric rather than competitive inhibition.
  Function: Catalyzes the ATP-dependent amination of UTP to CTP with either L-glutamine or ammonia as the source of nitrogen. Regulates intracellular CTP levels through interactions with the four ribonucleotide triphosphates.
  Evidence for the pathway: by sequence model

Pathway: CTP biosynthesis via de novo pathway (pyrimidine metabolism) in Lactiplantibacillus plantarum (strain ATCC BAA-793 / NCIMB 8826 / WCFS1) (Lactobacillus plantarum).
